HEY2 (hes related family bHLH transcription factor with YRPW motif 2)
Homo sapiens, CollecTRI2

Regulator class: DNA-binding transcription factor
Content: signed links from curated resources and from text mining of abstracts (ExTRI2); counts in brackets are statements of an increase or a decrease

Activated targets (9):
- CACNA1C (calcium voltage-gated channel subunit alpha1 C): ExTRI2; PMID 24687990
- CD44 (CD44 molecule (IN blood group)): ExTRI2; PMID 15107403
- EFNB2 (ephrin B2): ExTRI2, NTNU Curated (4 up, 0 down); PMID 23744056, 15107403, 16430858
- HEY1 (hes related family bHLH transcription factor with YRPW motif 1): GOA; PMID 15107403
- KCNJ2 (potassium inwardly rectifying channel subfamily J member 2): ExTRI2; PMID 24687990
- KDR (kinase insert domain receptor): GOA; PMID 15107403
- NRP1 (neuropilin 1): ExTRI2; PMID 15107403
- SCN5A (sodium voltage-gated channel alpha subunit 5): ExTRI2; PMID 24687990
- SPP1 (secreted phosphoprotein 1): GOA

Repressed targets (36):
- SMYD2 (SET and MYND domain containing 2): ExTRI2; PMID 32988975
- OCLN (occludin): ExTRI2 (0 up, 2 down); PMID 34127651
- MYC (MYC proto-oncogene, bHLH transcription factor): ExTRI2; PMID 31396342
- SLC6A3 (solute carrier family 6 member 3): ExTRI2 (0 up, 2 down); PMID 24431082, 22819977
- TWIST1 (twist family bHLH transcription factor 1): ExTRI2; PMID 26801977
- SMTN (smoothelin): GEREDB; PMID 15987768
- GATA6 (GATA binding protein 6): TRRUST, DoRothEA_A (0 up, 2 down); PMID 16199874
- RUNX2 (RUNX family transcription factor 2): GOA; PMID 16025100
- BGLAP (bone gamma-carboxyglutamate protein): ExTRI2; PMID 23782701
- NPPB (natriuretic peptide B): ExTRI2; PMID 16603706
- TNF (tumor necrosis factor): ExTRI2; PMID 30125982
- IL1B (interleukin 1 beta): ExTRI2; PMID 30125982
- SMAD3 (SMAD family member 3): ExTRI2; PMID 31396342
- TBX2 (T-box transcription factor 2): ExTRI2, GOA (0 up, 4 down); PMID 17259303, 33410138
- GJA1 (gap junction protein alpha 1): ExTRI2; PMID 24667642
- ATCAY (ATCAY kinesin light chain interacting caytaxin): ExTRI2; PMID 16682003
- PTF1A (pancreas associated transcription factor 1a): ExTRI2; PMID 20807526
- NPPA (natriuretic peptide A): ExTRI2, NTNU Curated (0 up, 8 down); PMID 16199874, 16603706, 15485867, 24667642
- MMP10 (matrix metallopeptidase 10): ExTRI2 (0 up, 2 down); PMID 22079635
- EPHB4 (EPH receptor B4): ExTRI2; PMID 16430858
- CLDN5 (claudin 5): ExTRI2 (0 up, 2 down); PMID 34127651
- MYH7 (myosin heavy chain 7): ExTRI2; PMID 16603706
- ACTA2 (actin alpha 2, smooth muscle): TRRUST, DoRothEA_A (0 up, 2 down); PMID 18239137
- NR2F2 (nuclear receptor subfamily 2 group F member 2): ExTRI2; PMID 17045587
- IL6 (interleukin 6): ExTRI2 (1 up, 2 down); PMID 30125982, 23782701, 29027990
- TBX5 (T-box transcription factor 5): ExTRI2 (0 up, 2 down); PMID 17332425
- SOX17 (SRY-box transcription factor 17): ExTRI2; PMID 32371929
- MYCN (MYCN proto-oncogene, bHLH transcription factor): ExTRI2; PMID 33410138
- ALPL (alkaline phosphatase, biomineralization associated): ExTRI2 (1 up, 1 down); PMID 23782701
- GATA4 (GATA binding protein 4): ExTRI2, TRRUST (0 up, 2 down); PMID 16199874, 25832314
- MYH11 (myosin heavy chain 11): ExTRI2; PMID 16293227
- SNAI2 (snail family transcriptional repressor 2): ExTRI2; PMID 26801977
- SMAD4 (SMAD family member 4): ExTRI2; PMID 31396342
- CDKN1B (cyclin dependent kinase inhibitor 1B): ExTRI2, NTNU Curated (0 up, 4 down); PMID 16953280
- GJA5 (gap junction protein alpha 5): ExTRI2; PMID 17332425
- TJP1 (tight junction protein 1): ExTRI2 (0 up, 2 down); PMID 34127651

Targets with no sign in the literature, given a negative sign by the database's default rules (3):
- BCHE (butyrylcholinesterase): ExTRI2; PMID 1225820
- BMP2 (bone morphogenetic protein 2): ExTRI2; PMID 17021042
- FKBP1B (FKBP prolyl isomerase 1B): ExTRI2; PMID 22408025
